2-Aceto-2-hydroxybutanoate (cpd00498) in ModelSEED biochemistry

formula C6H9O4, charge -1, mass 145.0; SMILES CCC(O)(C(C)=O)C(=O)[O-]; InChIKey VUQLHQFKACOHNZ-LURJTMIESA-M

Synonyms: (2S)-2-ethyl-2-hydroxy-3-oxobutanoate; (S)-2-aceto-2-hydroxy-butyrate; (S)-2-aceto-2-hydroxybutanoate; (S)-2-hydroxy-2-ethyl-3-oxobutanoate; (S)-2-Aceto-2-hydroxybutanoate; (S)-2-Hydroxy-2-ethyl-3-oxobutanoate; (S)-2-acetyl-2-hydroxybutyrate; (S)-2-ethyl-2-hydroxy-3-oxobutanoate

KEGG C00659, C06006; MetaCyc 2-ACETO-2-HYDROXY-BUTYRATE; ChEBI 49256; BiGG 2ahbut

Formed in:
- 2-Oxobutyrate + 2-Hydroxyethyl-ThPP <=> TPP + 2-Aceto-2-hydroxybutanoate (rxn03194, EC 2.2.1.6)
- Pyruvate + H+ + 2-Oxobutyrate => CO2 + 2-Aceto-2-hydroxybutanoate (rxn08043, EC 2.2.1.6)
- 2-Aceto-2-hydroxybutanoate [inside] <=> 2-Aceto-2-hydroxybutanoate [outside] (rxn31788)
- 2,3-Dihydroxy-3-methylvalerate + NAD-P-OR-NOP <=> H+ + 2-Aceto-2-hydroxybutanoate + NADH-P-OR-NOP (rxn43048, EC 1.1.1.383)
Consumed in:
- 2-Aceto-2-hydroxybutanoate <=> (R)-3-Hydroxy-3-methyl-2-oxopentanoate (rxn03436, EC 1.1.1.86, 5.4.99.3)
- NADPH + H+ + 2-Aceto-2-hydroxybutanoate <=> NADP + 2,3-Dihydroxy-3-methylvalerate (rxn08764, EC 1.1.1.86)
- 2-Aceto-2-hydroxybutanoate <=> 3-Hydroxy-3-methyl-2-oxopentanoate (rxn21356, EC 5.4.99.3)
- NADPH + H+ + 2-Aceto-2-hydroxybutanoate => H2O + NADP + 3MOP (rxn33937, EC 1.1.1.86, 4.2.1.9)